NSC 23766
Homo sapiens, Comparative Toxicogenomics Database, MeSH C487513

NSC 23766 results in decreased secretion of protein:
- CCL2, CCL3, CCL4, CXCL5, CXCL8, HGF, MMP1, SERPINE1, TNF (PMID 36009428)

Interactions in context:
- NSC 23766 inhibits the reaction [Particulate Matter results in increased phosphorylation of AKT1 protein] (PMID 31018152)
- NSC 23766 inhibits the reaction [Zinc Oxide results in increased activity of and results in increased phosphorylation of [RAC1 protein binds to CDC42 protein]] (PMID 22166487)
- NSC 23766 inhibits the reaction [sodium arsenite results in increased expression of CXCL8 mRNA] (PMID 19349368)
- FLT3 protein affects the susceptibility to NSC 23766 (PMID 36009428)
- NSC 23766 inhibits the reaction [2,4,5,2',4',5'-hexachlorobiphenyl results in increased expression of ICAM1 protein] (PMID 19632255)
- NSC 23766 inhibits the reaction [Zinc Oxide results in increased expression of ICAM1] (PMID 22166487)
- NSC 23766 inhibits the reaction [Particulate Matter results in increased expression of IL1B mRNA] (PMID 31018152)
- NSC 23766 inhibits the reaction [Particulate Matter results in increased secretion of IL1B protein] (PMID 31018152)
- NSC 23766 inhibits the reaction [Zinc Oxide results in increased phosphorylation of and results in increased activity of JUN protein] (PMID 22166487)
- NSC 23766 inhibits the reaction [Zinc Oxide results in increased expression of MAP3K11 protein] (PMID 22166487)
- NSC 23766 inhibits the reaction [Lipopolysaccharides results in increased secretion of MMP1 protein] (PMID 18625914)
- NPM1 protein affects the susceptibility to NSC 23766 (PMID 36009428)
- NSC 23766 inhibits the reaction [sodium arsenite results in increased activity of RAC1 protein] (PMID 19349368)
- NSC 23766 inhibits the reaction [2,4,5,2',4',5'-hexachlorobiphenyl results in increased expression of VCAM1 protein] (PMID 19632255)

Effects on cell and tissue processes:
- NSC 23766 inhibits the reaction [TGFA protein results in increased activation of GTPase activity], in Hepatocytes, Cell Line, Tumor (PMID 35007301)
- NSC 23766 results in increased apoptotic process, in Leukocytes, Mononuclear, Tumor Cells, Cultured (PMID 36009428)
- NSC 23766 results in decreased cell population proliferation, in Leukocytes, Mononuclear, Tumor Cells, Cultured (PMID 36009428)
- NSC 23766 results in decreased cellular metabolic process, in Leukocytes, Mononuclear, Tumor Cells, Cultured (PMID 36009428)
- NSC 23766 results in increased necrotic cell death, in Leukocytes, Mononuclear, Tumor Cells, Cultured (PMID 36009428)
